LMP agents and biological factors that induce lysosomal rupture and cell death
Repurposing Cationic Amphiphilic Drugs and Derivatives to Engage Lysosomal Cell Death in Cancer Treatment. Michelle Hu, et al. Front Oncol. 2020;10:605361. PMC7793984, F1

LMP agents and biological factors that induce lysosomal rupture and cell death. The limiting lysosomal membrane employs various glycoproteins, NPC1/2 and LAMP1/2, and a characteristic lipid composition to maintain its functional integrity as a barrier with the cytosol. Internally, ILVs delivered from endosomes via vesicles bind to and activate lysosomal hydrolases responsible for the metabolic breakdown of delivered glycolipids to maintain cellular steady-state levels. CADs such as siramesine and HMA compromise this metabolic pathway, likely by interfering with the activation of enzymes such as ASM by ILV-localized acidic lipids such as BMP. The resulting accumulation of glycolipid substrates such as SM leads to limiting membrane destabilization, LMP and cathepsin release, and ultimately cell death. By suppressing proton import, v-ATPase inhibitors similarly suppress lysosomal hydrolase function by elevating luminal pH beyond the optimum for catalytic activity. Lysosomotropic detergents directly disrupt the limiting membrane by partially solubilizing lipid components, and ferroptosis inducers such as salinomycin sequester iron in lysosomes to promote ROS accumulation and limiting membrane destabilization through lipid oxidation. Internally-produced ROS from mitochondria can also contribute to limiting membrane destabilization, as can the release of Ca2+ from intracellular stores such as the ER to activate calpains. Abbreviations: ASM, acid sphingomyelin; BMP, bis(monoacylglycero)phosphate; CADs, cationic amphiphilic drugs; Cer, ceramides; Chol, cholesterol; ER, endoplasmic reticulum; HSP70, heat shock protein 70; HMA, hexamethylene amiloride; ILV, intraluminal vesicle; LAMP1/2, lysosomal-associated membrane protein 1/2; LCD, lysosomal cell death; LMP, lysosomal membrane permeabilization; lyso-PC, lysophosphatidylcholine; NPC1/2, Niemann-Pick disease 1/2; PC, phosphatidylcholine; PLA2, phospholipase 2; ROS, reactive oxygen species; SAP, saposins; SM, sphingomyelins. Illustration created using Biorender.

Text mining of the figure suggests these Homo sapiens genes: PC, NPC1, LAMP2, LAMP1
